Gupta2019 - Restoration of cytosolic calcium inhibits Mycobacterium tuberculosis intracellular growth (BioModels MODEL1911120004)

Publication: PMID 31002776
Annotated as: NCIT:C26115, NCIT:C76370

This is a four dimensionsal ordinary differential equation mathematical model that explores the contribution of PI3P during Mycobacterium tuberculosis (Mtb) phagocytosis. The model was built in an effort to understand the mechanisms by which Mtb eliminates phagosome-lysosome fusion during the hosts enactment of anti-microbial pathways.
Publication: Restoration of cytosolic calcium inhibits Mycobacterium tuberculosis intracellular growth: Theoretical evidence and experimental observation. | Gupta A, Das PN, Bouzeyen R, Karmakar SP, Singh R, Bairagi N, Chatterjee S | Journal of theoretical biology , 7/ 2019 , Volume 472 , pages: 110-123 , PubMed ID: 31002776 | Drug Discovery Research Centre, Translational Health Science and Technology Institute, NCR Biotech Science Cluster, Faridabad 121001, India. | Mycobacterium tuberculosis (Mtb) is a highly successful intracellular pathogen because of its ability to modulate host's anti-microbial pathways. Phagocytosis acts as the first line of defence against microbial infection. However, Mtb inhibits Phosphatidylinositol 3-phosphate (PI3P) oscillations which is required for phagolysosomal fusion. Here we attempted to understand the mechanisms by which Mtb eliminates phagosome-lysosome fusion. To address this, we built a four dimensional ordinary differential equation model and explored the contribution of PI3P during Mtb phagocytosis. Using this model, we identified some sensitive parameters that influence the dynamics of host-pathogen interactions. We observed that PI3P dynamics can be controlled by regulating the intracellular calcium oscillations. Some plausible methods to restore PI3P oscillations are ER flux rate, recruitment rate of proteins, like Rab GTPase, and cooperativity coefficient of calcium dependent consumption of calmodulin. Further, we investigated whether modulation of these pathways is a potential therapeutic intervention strategy. Here we showed that RyR2 agonist caffeine stimulated calcium influx and inhibited growth of intracellular Mtb in macrophages. Taken together, we demonstrate that modulation of host calcium level is a plausible strategy for killing of intracellular Mtb.

Compartments: compartment (size 1)

Species
- Ci: initial 0.25
- Ce: initial 0.25
- K: initial 0.375
- P: initial 0

Reactions
1. Calcium_Influx: (nothing) => Ci
   rate = compartment * Constant_flux__irreversible(v1)
2. Calcium_Reabsorption_ER: Ci => Ce
   rate = compartment * Function_for_Calcium_Reabsorption_ER(v2, Ci, n, k2)
3. Calcium_Release_ER: Ce => Ci
   rate = compartment * Function_for_Calcium_Release_ER(v3, gamma2, Ci, p, k3, Ce, m, k4)
4. Calcium_Extrusion: Ci => (nothing)
   rate = compartment * k5 * Ci
5. Calcium_Efflux_ER: Ce => Ci
   rate = compartment * k6 * Ce
6. PI3K_Recruitment: (nothing) => K
   modifiers: Ci (raises the rate), P (lowers the rate)
   rate = compartment * Function_for_PI3K_Recruitment(a0, cm0, Ci, h, d0, k0, a1, P, d3)
7. PI3KC3_Dissociation: K => (nothing)
   rate = compartment * a2 * K
8. PI3P_Production_PIKI: (nothing) => P
   rate = compartment * Function_for_PI3P_Production_PIKI(alpha2, P, d2)
9. PI3P_Production_PI3KC3: (nothing) => P
   modifier: K (raises the rate)
   rate = compartment * Function_for_PI3P_Production_PI3KC3(alpha1, K)
10. MTM1_Dephosphorylation: P => (nothing)
   rate = compartment * Function_for_MTM1_Dephosphorylation(beta, P, d1)
11. PI3P_Dephosphorylation_SapM: P => (nothing)
   rate = compartment * gamma1 * P

Functions
- Function_for_PI3P_Production_PIKI(alpha2, P, d2) = alpha2 * P / (d2 + P)
- Function_for_MTM1_Dephosphorylation(beta, P, d1) = beta * P / (d1 + P)
- Function_for_PI3P_Production_PI3KC3(alpha1, K) = alpha1 * K
- Function_for_PI3K_Recruitment(a0, cm0, Ci, h, d0, k0, a1, P, d3) = a0 * cm0 * Ci^h / (d0^h + Ci^h) * (k0 - a1 * P / (d3 + P))
- Constant_flux__irreversible(v) = v
- Function_for_Calcium_Release_ER(v3, gamma2, Ci, p, k3, Ce, m, k4) = v3 / (1 + gamma2) * Ci^p / (Ci^p + k3^p) * Ce^m / (Ce^m + k4^m)
- Function_for_Calcium_Reabsorption_ER(v2, Ci, n, k2) = v2 * Ci^n / (Ci^n + k2^n)

Parameters
v1 = 0.04; v2 = 0.833; v3 = 10.853; k2 = 1; k3 = 0.9; k4 = 2; k5 = 0.1567; k6 = 0.06; gamma2 = 2; a0 = 0.03; a1 = 0.9384; d3 = 0.39
a2 = 0.002; k0 = 0.8; d0 = 0.5; cm0 = 1.5; d2 = 0.74; alpha2 = 0.49542; alpha1 = 0.4; beta = 0.648; d1 = 0.39; gamma1 = 0.1; h = 1; m = 2
n = 2; p = 4